11-keto-boswellic acid
Homo sapiens, Comparative Toxicogenomics Database, MeSH C447943

11-keto-boswellic acid analog results in increased activity of protein:
- CASP1, CASP10, CASP2, CASP3, CASP6, CASP8, CASP9 (PMID 21056033)

11-keto-boswellic acid analog results in decreased activity of protein:
- TOP1, TOP2A (PMID 21056033)

11-keto-boswellic acid analog affects the localization of protein:
- CYCS (PMID 21056033)
